Relations of Homo sapiens CLPX in Comparative Toxicogenomics Database, through Pathway Commons
Gene-to-gene relations here were derived automatically, often by joining two papers through a shared chemical. They need not mean that one gene acts on the other.

CLPX has its expression controlled by FGF2 [PMID 37664457].
CLPX has its state changed by AQP7 [PMID 11972053, 32406909]; AQP9 [PMID 11972053, 19341753, 32406909]; AS3MT [PMID 28537708, 32406909]; CTSL [PMID 23968587, 32406909]; GSTO1 [PMID 16930657, 32406909]; PNP [PMID 12928150, 19248796, 32406909]; SLCO1B1 [PMID 16479312, 32406909].
CLPX is affected by 2,3,7,8-tetrachlorodibenzodioxine [PMID 17101203, 25975270]; Bisphenol B [PMID 34186270]; Lactic Acid [PMID 30851411]; Resveratrol [PMID 23557933]; arsenite(3-) [PMID 32406909]; benzo[a]pyrene diol epoxide I [PMID 19150397]; bisphenol A [PMID 34186270, 37567409]; bisphenol F [PMID 34186270]; cyclosporin A [PMID 25562108]; deguelin [PMID 33512557]; isotretinoin [PMID 20436886]; ivermectin [PMID 32959892]; paclitaxel [PMID 15907983]; paracetamol [PMID 21420995, 22230336, 25704631, 29067470, 33387578]; picoxystrobin [PMID 33512557]; quercetin [PMID 21632981]; rotenone [PMID 28374803, 33512557]; titanium dioxide [PMID 30910687]; trichostatin A [PMID 28542535]; valproic acid [PMID 17963808, 23179753, 25979313, 27188386].
CLPX is in a complex with G3BP1.